Organism: Homo sapiens
Source: CORUM
Cell line: HEK-293 cells
Purification: coimmunoprecipitation
Reference: PMID 15901899

Subunits (2):
- NHERF2 (NHERF family PDZ scaffold protein 2): Na(+)/H(+) exchange regulatory cofactor NHE-RF2
- P2RY1 (purinergic receptor P2Y1): P2Y purinoceptor 1

Complex: NHERF2-P2RY1 complex
P2Y1R and NHERF-2 associate in cells, allowing NHERF-2-mediated tethering of P2Y1R to key downstream effectors such as phospholipase Cbeta. Coexpression of P2Y1R with NHERF-2 in glial cells prolongs P2Y1R-mediated Ca2+ signaling, whereas disruption of the P2Y1R-NHERF-2 interaction by point mutations attenuates the duration of P2Y1R-mediated Ca2+ responses. These findings reveal that NHERF-2 is a key regulator of the cellular activity of P2Y1R and may therefore determine cell-specific differences in P2Y1R-mediated signaling (PMID: 15901899).
Functions: G protein-coupled receptor signaling pathway; G protein-coupled purinergic nucleotide receptor signaling pathway; purinergic nucleotide receptor signaling pathway; regulation of calcium-mediated signaling
